Pathway: acetyl-CoA biosynthesis
Organism: Carboxydothermus hydrogenoformans (strain ATCC BAA-161 / DSM 6008 / Z-2901)

Class: Metabolic intermediate biosynthesis

Sub-pathway: acetyl-CoA from acetate
Step 1 of 2: Acetate kinase, gene ackA (CHY_1455), UniProt Q3AC47, EC 2.7.2.1
  acetate + ATP = acetyl phosphate + ADP [RHEA:11352]
  Cofactors: Mg(2+), Mn(2+)
  Location: Cytoplasm
  Evidence for the pathway: by sequence model
